Possible Homo sapiens genes, matched automatically to the figure's text: CD40, LTBR, TAX1BP1, ITCH, RNF11, RELB, RELA

Caption: Canonical and noncanonical nuclear factor-κB (NF-κB) activation pathways. The binding of a specific ligand to a receptor (i.e. tumor necrosis factor-α (TNF-α) binding to TNFR1) leads to the recruitment and activation of an IKK complex comprising IKKα, IKKβ catalytic subunits and the regulatory subunit IKKγ/NEMO. The IKK complex then phosphorylates IκBα leading to degradation by the proteasome and concomitant translocation of NF-κB to the nucleus where it activates target genes. The NF-κB negative regulators, A20, TAX1BP1, Itch and RNF11, form a complex and inhibit activation of NF-κB upstream of IKK in the canonical pathway. In the noncanonical pathway, NIK is activated downstream of select TNFR superfamily members, and phosphorylates IKKα that in turn phosphorylates p100 resulting in its ubiquitination, limited degradation by the proteasome and nuclear mobilization of RelB/p52 dimers. Ubc13: Ubiquitin-conjugating enzyme 13.
Paper: Role of post-translational modifications of HTLV-1 Tax in NF-κB activation. Noula Shembade, et al. World J Biol Chem. 2010 Jan 26;1(1):13-20. PMC3083931, Figure 1
Pathway figure: Canonical and noncanonical nuclear factorKB (NFKB) activation pathways
